Left side:
- 2-methylbutanoate [2-methylbutyrate]: CHEBI:48946; formula C5H9O2, charge -1; SMILES CCC(C)C(=O)[O-]
- ATP [ATP(4−)]: CHEBI:30616; formula C10H12N5O13P3, charge -4; SMILES Nc1ncnc2c1ncn2[C@@H]1O[C@H](COP(=O)([O-])OP(=O)([O-])OP(=O)([O-])[O-])[C@@H](O)[C@H]1O
- CoA [coenzyme A(4−)]: CHEBI:57287; formula C21H32N7O16P3S, charge -4; SMILES CC(C)(COP(=O)([O-])OP(=O)([O-])OC[C@H]1O[C@@H](n2cnc3c(N)ncnc32)[C@H](O)[C@@H]1OP(=O)([O-])[O-])[C@@H](O)C(=O)NCCC(=O)NCCS
Right side:
- 2-methylbutanoyl-CoA [2-methylbutanoyl-CoA(4−)]: CHEBI:57336; formula C26H40N7O17P3S, charge -4; SMILES CCC(C)C(=O)SCCNC(=O)CCNC(=O)[C@H](O)C(C)(C)COP(=O)([O-])OP(=O)([O-])OC[C@H]1O[C@@H](n2cnc3c(N)ncnc32)[C@H](O)[C@@H]1OP(=O)([O-])[O-]
- ADP [ADP(3−)]: CHEBI:456216; formula C10H12N5O10P2, charge -3; SMILES Nc1ncnc2c1ncn2[C@@H]1O[C@H](COP(=O)([O-])OP(=O)([O-])[O-])[C@@H](O)[C@H]1O
- phosphate [hydrogenphosphate]: CHEBI:43474; formula HO4P, charge -2; SMILES O=P([O-])([O-])O
Status: approved, chemically balanced.

Enzymes curated in Swiss-Prot (3 proteins, 1 organisms):
- Thermococcus kodakarensis (strain ATCC BAA-918 / JCM 12380 / KOD1) (Pyrococcus kodakaraensis (strain KOD1)): TK0139, Acyl-CoA synthetase [ADP-forming] II subunit alpha (Q5JFH7; experimental; PMID:17640871); TK0944, Acyl-CoA synthetase [ADP-forming] III subunit alpha (Q5JIA8; experimental; PMID:24163338); TK0943, Acyl-CoA synthetase [ADP-forming] subunit beta (Q5JIA9; experimental; PMID:17640871, PMID:24163338)

Literature: PMID:24163338

These participants make up RHEA:87567: 2-methylbutanoate + ATP + CoA = 2-methylbutanoyl-CoA + ADP + phosphate
